Reaction: (6R)-L-erythro-5,6,7,8-tetrahydrobiopterin + NADP(+) = H(+) + L-erythro-7,8-dihydrobiopterin + NADPH
Mass and charge balanced.

The same reaction in each source database:
- KEGG: Tetrahydrobiopterin + NADP+ <=> 7,8-Dihydrobiopterin + NADPH + H+
- MetaCyc: (6R)-L-erythro-5,6,7,8-tetrahydrobiopterin + NADP+ <= L-erythro-7,8-dihydrobiopterin + NADPH + H+

Names: tetrahydrobiopterin:NADP+ oxidoreductase (7,8-dihydrobiopterin-forming); dihydrofolate reductase; pteridine reductase
EC numbers: 1.5.1.3 (dihydrofolate reductase); 1.5.1.33 (pteridine reductase)
Source identifiers: KEGG R11765, MetaCyc RXN-23855
MetaNetX MNXR163478
